MNXR142260: R07600

Reaction: (R)-lipoamide (MNXM1024) + 2-methyl-1-hydroxypropylthiamine diphosphate (MNXM739354) = 3 H(+) (MNXM1) + thiamine diphosphate (MNXM256) + S-(2-methylpropanoyl)-dihydrolipoamide (MNXM740145)
Mass and charge balanced.
Compounds:
- (R)-lipoamide (MNXM1024; chebi:83094), C8H15NOS2, charge 0, SMILES NC(=O)CCCC[C@@H]1CCSS1
- 2-methyl-1-hydroxypropylthiamine diphosphate (MNXM739354; chebi:48522), C16H27N4O8P2S, charge 1, SMILES CC1=NC=C(C[N+]2=C(C(O)C(C)C)SC(CCOP(=O)(O)OP(=O)(O)O)=C2C)C(N)=N1
- H(+) (MNXM1; mnx:PROTON), H, charge 1, SMILES [H+]
- thiamine diphosphate (MNXM256; chebi:58937), C12H16N4O7P2S, charge -2, SMILES CC1=NC(N)=C(C[N+]2=CSC(CCOP(=O)([O-])OP(=O)([O-])[O-])=C2C)C=N1
- S-(2-methylpropanoyl)-dihydrolipoamide (MNXM740145; metacycM:CPD-281), C12H23NO2S2, charge 0, SMILES CC(C)C(=O)SC(CCS)CCCCC(N)=O
EC numbers: 1.2.4.4 (3-methyl-2-oxobutanoate dehydrogenase (2-methylpropanoyl-transferring))

The same reaction in each source database:
- ModelSEED rxn07431 (R07600; 3-methyl-2-oxobutanoate dehydrogenase, 2-Methyl-1-hydroxypropyl-ThPP transforming): Lipoamide + 2-Methyl-1-hydroxypropyl-TPP = TPP + S-(2-Methylpropionyl)-dihydrolipoamide
- ModelSEED rxn35551 (3-methyl-2-oxobutanoate dehydrogenase, 2-Methyl-1-hydroxypropyl-ThPP transforming; R_MOD_LPAREN_2mhop_RPAREN_): Lipoamide + 2-Methyl-1-hydroxypropyl-TPP = TPP + S-(2-Methylpropionyl)-dihydrolipoamide
